MNXR117383: L-rhamnose 1-dehydrogenase [NAD(P)(+)]

Reaction: NAD(P) + L-rhamnofuranose = NAD(P)H + L-rhamnono-1,4-lactone
Not balanced or not checked.
EC numbers: 1.1.1.378 (L-rhamnose 1-dehydrogenase [NAD(P)(+)])

The same reaction in each source database:
- MetaCyc RXN-12158: L-rhamnofuranose + NAD(P)+ => L-rhamnono-1,4-lactone + NAD(P)H + H+
- ModelSEED rxn42108: L-Rhamnofuranose + NAD-P-OR-NOP = H+ + L-Rhamno-1,4-lactone + NADH-P-OR-NOP
